Reliance of Host Cholesterol Metabolic Pathways for the Life Cycle of Hepatitis C Virus
Reliance of Host Cholesterol Metabolic Pathways for the Life Cycle of Hepatitis C Virus. Jin Ye. PLoS Pathog. 2007 Aug;3(8):e108. PMC1959368, F1

Cells are capable of synthesizing cholesterol through the mevalonate pathway. This pathway also produces geranylgeranyl lipid, which is attached to the COOH-terminus of FBL2. Geranylgeranylated FBL2 binds to NS5A, an interaction required for HCV RNA replication. Lovastatin, an inhibitor of HMG CoA reductase, blocks the entire mevalonate pathway. As a result, cells are depleted of geranylgeranyl lipid and replication of HCV is inhibited. PP, pyrophosphate.
